Kinase or kinase group: TTK (TTK protein kinase)
Organism: Homo sapiens
Source: Phospho.ELM

Substrates and sites (6):
- CHEK2 (checkpoint kinase 2): T68 GTLSSLETVSTQELYSIPEDQ; PMID 15618221
- TP53 (tumor protein p53): T18 PSVEPPLSQETFSDLWKLLPE; PMID 19332559
- TTK (TTK protein kinase): T676 GIANQMQPDTTSVVKDSQVGT; T686 TSVVKDSQVGTVNYMPPEAIK; PMID 19120698, 18680479, 18083840, 18545697
- HSPA9 (heat shock protein family A (Hsp70) member 9): T62 KGAVVGIDLGTTNSCVAVMEG; S65 VVGIDLGTTNSCVAVMEGKQA; PMID 17573779
- ABL1 (ABL proto-oncogene 1, non-receptor tyrosine kinase): T735
- CDCA8 (cell division cycle associated 8): T88 GNKQALEEAATADLDITEINK; T94 EEAATADLDITEINKLTAEAI; T169 GKGKRSSRANTVTPAVGRLEV; T230 PLADSKEIFLTVPVGGGESLR; PMID 19530738, 18243099
